amikacin + CTP = 4'-cytidylylamikacin + diphosphate
Rhea reaction RHEA:83735

Left side:
- amikacin [amikacin(4+)]: CHEBI:84739; formula C22H47N5O13, charge 4; SMILES [NH3+]CC[C@H](O)C(=O)N[C@@H]1C[C@H]([NH3+])[C@@H](O[C@H]2O[C@H](C[NH3+])[C@@H](O)[C@H](O)[C@H]2O)[C@H](O)[C@H]1O[C@H]1O[C@H](CO)[C@@H](O)[C@H]([NH3+])[C@H]1O
- CTP [CTP(4−)]: CHEBI:37563; formula C9H12N3O14P3, charge -4; SMILES Nc1ccn([C@@H]2O[C@H](COP(=O)([O-])OP(=O)([O-])OP(=O)([O-])[O-])[C@@H](O)[C@H]2O)c(=O)n1
Right side:
- 4'-cytidylylamikacin [4'-cytidylylamikacin(3+)]: CHEBI:233260; formula C31H58N8O20P, charge 3; SMILES Nc1ccn([C@@H]2O[C@H](COP(=O)([O-])O[C@H]3[C@H](O)[C@@H](O)[C@@H](O[C@H]4[C@H](O)[C@@H](O[C@H]5O[C@H](CO)[C@@H](O)[C@H]([NH3+])[C@H]5O)[C@H](NC(=O)[C@@H](O)CC[NH3+])C[C@@H]4[NH3+])O[C@@H]3C[NH3+])[C@@H](O)[C@H]2O)c(=O)n1
- diphosphate [diphosphate(3−)]: CHEBI:33019; formula HO7P2, charge -3; SMILES O=P([O-])([O-])OP(=O)([O-])O
Reaction SMILES (left to right): [NH3+]CC[C@H](O)C(=O)N[C@@H]1C[C@H]([NH3+])[C@@H](O[C@H]2O[C@H](C[NH3+])[C@@H](O)[C@H](O)[C@H]2O)[C@H](O)[C@H]1O[C@H]1O[C@H](CO)[C@@H](O)[C@H]([NH3+])[C@H]1O.NC1=NC(=O)N([C@@H]2O[C@H](COP(=O)([O-])OP(=O)([O-])OP(=O)([O-])[O-])[C@@H](O)[C@H]2O)C=C1>>NC1=NC(=O)N([C@@H]2O[C@H](COP(=O)([O-])O[C@H]3[C@H](O)[C@@H](O)[C@@H](O[C@H]4[C@H](O)[C@@H](O[C@H]5O[C@H](CO)[C@@H](O)[C@H]([NH3+])[C@H]5O)[C@H](NC(=O)[C@@H](O)CC[NH3+])C[C@@H]4[NH3+])O[C@@H]3C[NH3+])[C@@H](O)[C@H]2O)C=C1.O=P([O-])([O-])OP(=O)([O-])O
Status: approved, chemically balanced.

Enzymes curated in Swiss-Prot (2 proteins, 2 organisms):
- Staphylococcus aureus: knt, Aminoglycoside nucleotidyltransferase (4') (P05057; experimental; PMID:21040710)
- Bacillus sp: knt, Aminoglycoside nucleotidyltransferase (4') (P05058; by similarity)

Literature: PMID:21040710
